Reaction: NADH + (S)-(-)-citronellal = neral + NAD(+)
Not balanced or not checked.
Compounds:
- NADH (MNXM10; chebi:57945), C21H27N7O14P2, charge -2, SMILES NC(=O)C1=CN([C@@H]2O[C@H](COP(=O)([O-])OP(=O)([O-])OC[C@H]3O[C@@H](N4C=NC5=C4N=CN=C5N)[C@H](O)[C@@H]3O)[C@@H](O)[C@H]2O)C=CC1
- (S)-(-)-citronellal (MNXM6560; chebi:368), C10H18O, charge 0, SMILES CC(C)=CCC[C@H](C)CC=O
- neral (MNXM1368414; chebi:29020), C10H16O, charge 0, SMILES CC(C)=CCC/C(C)=C\C=O
- NAD(+) (MNXM8; chebi:57540), C21H26N7O14P2, charge -1, SMILES NC(=O)C1=CC=C[N+]([C@@H]2O[C@H](COP(=O)([O-])OP(=O)([O-])OC[C@H]3O[C@@H](N4C=NC5=C4N=CN=C5N)[C@H](O)[C@@H]3O)[C@@H](O)[C@H]2O)=C1

The same reaction in each source database:
- ModelSEED: NAD + 3 H+ + Neral = NADH + (S)-(-)-Citronellal

Names: alcohol dehydrogenase [NAD(P)+]; ALCOHOL-DEHYDROGENASE-NADP+-RXN.c.metaexp.CPD-7986_CPD-9762_NAD_NADH; alcohol dehydrogenase [NAD(P)]; alcohol:NAD(P)+ oxidoreductase; aldehyde reductase (NADPH/NADH); retinal reductase; alcohol dehydrogenase [NAD(P)(+)]
EC numbers: 1.1.1.71 (alcohol dehydrogenase [NAD(P)(+)])
Source identifiers: ModelSEED rxn36193
MetaNetX MNXR181519
